ARID4A (AT-rich interaction domain 4A)
Homo sapiens, PhosphoSitePlus regulatory sites

Protein type: Adaptor/scaffold
UniProt: P29374

Modified sites with a known effect (4):
- K418 sumoylation: HHHEPKVkEEKKDLE | process: cell cycle regulation; cell growth, inhibited; transcription, inhibited | PMID 16479010
- K444 sumoylation: EMPLTEVkSEPEENI | process: cell cycle regulation; cell growth, inhibited; transcription, inhibited | PMID 16479010
- S864 phosphorylation: RKILGQSsPEKKIRI | function: molecular association, regulation | protein binding: Rb (disrupted) | PMID 21148318
- S1007 phosphorylation: QHNFSVAsPLTLSQD | function: molecular association, regulation | protein binding: Rb (disrupted) | PMID 21148318
